Pathway figure: Induction of IFNs after virus infection in IFNB pretreated human DCs
Paper: Immune Response Modeling of Interferon β-Pretreated Influenza Virus-Infected Human Dendritic Cells. Liang Qiao, et al. Biophys J. 2010 Feb 17;98(4):505-514. PMC2820658, Figure 1
Possible Homo sapiens genes, matched automatically to the figure's text: TYK2, JAK1, IRF7

Caption: Induction of IFNs after virus infection in IFN-β pretreated human DCs. IFN-β, after binding to IFNAR, engages the JAK/STAT pathway, leading to STAT phosphorylation and production of IRF7 and SOCS. The latter acts back negatively on JAK/STAT pathway activation. Viral infection is detected by RIG-I and leads via IRF7 activation to induction and secretion of IFN-β/α, which bind to IFNAR in a positive feedback loop. Protein tyrosine phosphatases (PTPs) act in the cytoplasm and nucleus.
